Organism: Bacillus subtilis 168
Source: DBTBS 4.1

Genes
Genes Synonyms Direction Genome position Function COG ID
ymaA nrdI + 1868617..1869009 COG1780F
nrdE
+ 1868969..1871071 COG0209F
nrdF
+ 1871089..1872078 COG0208F
ymaB
+ 1872128..1872748 COG4112R

Operon evidence: Northern blotting (4.1 kb transcript)
Reference: Scotti C, et al. (1996), Hartig E, et al. (2006), Genbank Z68500
Comments: The readthrough terminator downstream of nrdF leads to a 3.4 kb nrdIEF transcript.

Promoters

Binding factor Regulation Location Absolute position Binding seq.(cis-element) Experimental evidence
ResD Positive -69:-44 1868500..1868525 AAAATATGAATTTTTCATAAAAACGA Hartig E, et al. (2006): RG DB SDM
SigA Promoter -46:+9 1868523..1868577 CGAATCTATATATTGTGTTTTTGCTAGAGGGTAGTATACTATATATAGTGTTAGT Hartig E, et al. (2006): PE

Terminator

Terminator sequence Absolute position Position from stop codon Free energy [kcal/mol] Downstream of
TGAAGATGAAAAAGAGCAGATATAATATCTGCTCTTTTCGGCTTGAAGG
             >>>>>>>>>   <<<<<<<<<
1872067..1872087
-11..9
-14.1
nrdF
TTCTTGAATAAAAAAACCCGGTTTCTCGCGATGAGGAGCCGGGTTTTTTTATGAGACG
                >>>>>>>>>>>     <<<<<<<<<<<
1872754..1872780
6..32
-21.0
ymaB

Regulated operon: nrdIEF-ymaB
